Dephospho-CoA kinase (coaE, b0103, UniProt P0A6I9); also called Dephosphocoenzyme A kinase

Organism: Escherichia coli K-12 MG1655
EC: 2.7.1.24
Location: Cytoplasm (Probable)
General function: Involved in dephospho-CoA kinase activity
Specific function: Catalyzes the phosphorylation of the 3'-hydroxyl group of dephosphocoenzyme A to form coenzyme A

Reactions:
Pantetheine 4'-phosphate + Adenosine triphosphate + pantotheine 4'-phosphate => Dephospho-CoA + Pyrophosphate
Adenosine triphosphate + Dephospho-CoA => Adenosine diphosphate + Coenzyme A + ADP
Dephospho-CoA + Adenosine triphosphate => Hydrogen ion + Adenosine diphosphate + Coenzyme A + ADP

Metabolites:
3'-dephospho-CoA; Adenosine triphosphate; ADP; Coenzyme A; Dephospho-CoA; Hydrogen ion; pantotheine 4'-phosphate

Gene Ontology:
Function: adenyl nucleotide binding; adenyl ribonucleotide binding; ATP binding; binding; catalytic activity; dephospho-CoA kinase activity; kinase activity; nucleoside binding; purine nucleoside binding; transferase activity; transferase activity, transferring phosphorus-containing groups
Process: cellular metabolic process; coenzyme A biosynthetic process; coenzyme biosynthetic process; coenzyme metabolic process; cofactor metabolic process; metabolic process

References:
PMID 9278503, PMID 10493123, PMID 8202364, PMID 16738553, PMID 11292795